Class: enzyme

Members:
- acyloxyacyl hydrolase: AOAH (acyloxyacyl hydrolase)
- asparaginase: ASPG (asparaginase)
- carboxyl ester lipase: CEL (carboxyl ester lipase)
- lipase, gastric: LIPF (lipase F, gastric type)
- protein phosphatase methylesterase 1: PPME1 (protein phosphatase methylesterase 1)
- RB binding protein 9, serine hydrolase: RBBP9 (RB binding protein 9, serine hydrolase)

Target family: Carboxylic ester hydrolases